papla-GEM: Glycerophospholipid metabolism
Organism: Papiliotrema laurentii
5 reactions and 4 genes.

1. choline phosphate cytididyltransferase, EC 2.7.7.15
   choline phosphate + CTP + H+ -> CDP-choline + diphosphate  (cytoplasm)
   Genes: PAPLA_01626
   Rhea 18997; KEGG R01890; MetaNetX MNXR96686

2. glycerol-3-phosphate dehydrogenase (NAD), EC 1.1.1.8
   dihydroxyacetone phosphate + H+ + NADH -> glycerol 3-phosphate + NAD  (cytoplasm)
   Genes: PAPLA_02776 or PAPLA_04610
   Rhea 11092; KEGG R00842; MetaNetX MNXR99876

3. phosphoethanolamine cytidyltransferase, EC 2.7.7.14
   CTP + H+ + O-phosphoethanolamine -> CDP-ethanolamine + diphosphate  (cytoplasm)
   Genes: PAPLA_01626
   Rhea 24592; KEGG R02038; MetaNetX MNXR102498

4. glycerol-3-phosphate dehydrogenase (fad), EC 1.1.5.3
   FAD + glycerol 3-phosphate -> dihydroxyacetone phosphate + FADH2  (mitochondrion)
   Genes: PAPLA_01023
   Rhea 31283; KEGG R00848; MetaNetX MNXR99875;MNXR99878

5. glycerol-3-phosphate dehydrogenase (NAD), EC 1.1.1.8
   dihydroxyacetone phosphate + H+ + NADH -> glycerol 3-phosphate + NAD  (mitochondrion)
   Genes: PAPLA_02776 or PAPLA_04610
   Rhea 11092; KEGG R00842; MetaNetX MNXR99876